Organism: Syntrophomonas wolfei subsp. wolfei (strain DSM 2245B / Goettingen)

Member: Beta-ketoacyl-[acyl-carrier-protein] synthase III, gene fabH (Swol_1853), UniProt Q0AVV3, EC 2.3.1.180
  malonyl-[ACP] + acetyl-CoA + H(+) = 3-oxobutanoyl-[ACP] + CO2 + CoA [RHEA:12080]
  Location: Cytoplasm
  Evidence for the pathway: by sequence model

Pathway: fatty acid biosynthesis (lipid metabolism) in Syntrophomonas wolfei subsp. wolfei (strain DSM 2245B / Goettingen).
